# Stevioside
KEGG compound C09189

Properties:
* Formula: C38H60O18
* Exact mass: 804.3780
* Mol weight: 804.87

Reactions:
* ent-Kaurene <=> Stevioside (R08401)

Pathways:
* Diterpenoid biosynthesis (map00904)
* Biosynthesis of terpenoids and steroids (map01062)
* Biosynthesis of secondary metabolites (map01110)

Classification:
* Lipids > PR  Prenol lipids > PR01 Isoprenoids > PR0104 C20 isoprenoids (diterpenes) > PR010413 Kaurane and phyllocladane diterpenoids
* Phytochemical compounds > Terpenoids > Diterpenoids (C20) > Kaurenes

Cross-references:
* CAS: 57817-89-7
* PubChem: 11381
* LIPIDMAPS: LMPR01040119
* KNApSAcK: C00003485
* NIKKAJI: J27.441K
